# FKBP5
Organism: Homo sapiens
Identifier: Q13451
Protein name: Peptidyl-prolyl cis-trans isomerase FKBP5

Regulation collected from pathway and interaction resources:
1. CHUK (Inhibitor of nuclear factor kappa-B kinase subunit alpha) acts on FKBP5 [CancerCellMap, HINT, HPRD, IntAct, NetPath, PhosphoPoint, SPIKE; PMID 14743216, 33961781, 35271311, 17145710]
2. MAP3K7 (Mitogen-activated protein kinase kinase kinase 7) acts on FKBP5 [HINT, NetPath, PhosphoPoint, SPIKE, Wang; PMID 32707033, 33961781, 14743216, 17145710]
3. SRMS (Tyrosine-protein kinase Srms) inhibits FKBP5 [HINT, PhosphoSite, SIGNOR, Sparser; PMID 32707033, 33961781, 34077419]
4. IKBKE (Inhibitor of nuclear factor kappa-B kinase subunit epsilon) acts on FKBP5 [CancerCellMap, HPRD, NetPath, PhosphoPoint, SPIKE, Wang; PMID 14743216, 17145710]
5. MAP3K1 (Mitogen-activated protein kinase kinase kinase 1) acts on FKBP5 [NetPath, PhosphoPoint, SPIKE, Wang; PMID 14743216, 17145710]
6. AR (Androgen receptor) activates FKBP5 [SPIKE; PMID 15131019]
7. ATM (Serine-protein kinase ATM) acts on FKBP5 [SPIKE; PMID 17525332]
8. AR (Androgen receptor) induces transcription of FKBP5 [DoRothEA-A, DoRothEA-reviews, ExTRI, HTRIdb, IntAct, NTNU.Curated, ReMap, TFactS, DoRothEA confidence A; PMID 11867260, 15821585, 16210365, 17142810, 19433513, 20048054, 20610535, 21809344]
9. PGR (Progesterone receptor) induces transcription of FKBP5 [ExTRI, NTNU.Curated, ReMap, DoRothEA confidence D; PMID 19036901, 22891251]
10. CLOCK (Circadian locomoter output cycles protein kaput) induces transcription of FKBP5 [ExTRI, NTNU.Curated; PMID 12865428]
11. FOXP3 (Forkhead box protein P3) regulates transcription of FKBP5 [HTRIdb; PMID 20554955]
12. MECP2 (Methyl-CpG-binding protein 2) represses transcription of FKBP5 [SIGNOR; PMID 16002417]
13. NR3C2 (Mineralocorticoid receptor) induces transcription of FKBP5 [ExTRI, NTNU.Curated; PMID 24491541]
14. Transcription factors without a cited paper, each regulates transcription of FKBP5: ERG [IntAct, ReMap, DoRothEA confidence B]
15. hsa-miR-100 targets the mRNA of FKBP5 [miRTarBase; PMID 24030073]
16. hsa-miR-340;hsa-miR-340* targets the mRNA of FKBP5 [miRTarBase; PMID 36769373]
17. hsa-miR-511-5p targets the mRNA of FKBP5 [miRTarBase; PMID 27334923]
18. hsa-miR-99a targets the mRNA of FKBP5 [miRTarBase; PMID 24030073]
19. Small molecules without a cited paper, each acts on FKBP5: 60750 [CancerDrugsDB]
20. Phosphorylation at Tyr54 by SRMS [PhosphoSite, SIGNOR, Sparser; PMID 34077419]
21. Binding partners, no direction known: CDK15 [HINT, IntAct, Lit-BM-17; PMID 33961781, 25036637, 23602568, 26186194]; CDK9 [HINT, IntAct, Lit-BM-17; PMID 32707033, 33961781, 35271311, 25036637, 17643375, 23455922, 23602568, 26186194]; CILK1 [HINT, IntAct; PMID 32707033, 33961781]; HSP90AA1 [HINT, HPRD, IntAct; PMID 10642522, 21170051, 21235734, 21360678, 29079741, 34380015, 35271311, 37945740, 9001212, 12538866]; HSP90AB1 [DIP, HINT, IntAct; PMID 21170051, 30382094, 35271311]; IKBKB [HINT, InnateDB; PMID 21903422, 33961781, 35271311]; KSR2 [HINT, IntAct, Lit-BM-17; PMID 27086506, 32707033, 25036637]; MCMBP [HINT, HuRI, IntAct, Lit-BM-17; PMID 33961781, 35271311, 25036637, 32296183]; MOS [HINT, IntAct, Lit-BM-17; PMID 32707033, 33961781, 25036637, 26186194]; NR2C2 [CancerCellMap, HPRD; PMID 14743216]; PGR [BioGRID, HPRD; PMID 12538866]; STK11 [HINT, IntAct, Lit-BM-17; PMID 14676191, 20562859, 25852190, 32707033, 33961781, 34591612, 25036637]; ULK3 [HINT, IntAct; PMID 32707033, 33961781]; USP49 [HINT, Lit-BM-17; PMID 19615732, 28363942, 25036637]

Intercellular roles and location: intracellular
NetPath pathways: Tumor necrosis factor (TNF) alpha